dme-miR-318-3p
Drosophila melanogaster, miRTarBase

Content: experimentally tested microRNA to target interactions; genes are those of the organism named

Tested and not found to be a functional target (1):
- CG13380 (uncharacterized protein): Luciferase reporter assay; PMID 15738385
